Acquired Nephrogenic Diabetes Insipidus
Organism: Homo sapiens
Source: DisGeNet, disease

Members (3):
- AQP2, AVPR2, PRKCA